Cyclin D1-associated protein complex
Organism: Mus musculus
Source: CORUM 5.0

Subunits:
Ccnd1
Cdk4
Cdkn1a
Hspa1b